PathWhiz reactions with no enzyme recorded

Testosterone + Hydrogen Ion + NADH => 5-Androstenediol + NAD
Hydrogen Ion + NADH => 11b,17a,21-Trihydroxypreg-nenolone + NAD
16a-Hydroxyandrost-4-ene-3,17-dione + Hydrogen Ion + NADH => 16a-Hydroxydehydroisoandrosterone + NAD
7a-Hydroxycholesterol + NAD => 7a-Hydroxy-cholestene-3-one + NADH + Hydrogen Ion
3-Hydroxyanthranilic acid + Oxygen => 2-Amino-3-carboxymuconic acid semialdehyde
Adenosine monophosphate + Water => Adenosine + Phosphoric acid
Uridine 5'-monophosphate + Water => Uridine + Phosphoric acid
5-Thymidylic acid + Water => Thymidine + Phosphoric acid
dCMP + Water => Deoxycytidine + Phosphoric acid
β-nicotinamide D-ribonucleotide + Water => Nicotinamide riboside + Phosphoric acid
nicotinate β-D-ribonucleotide + Water => Nicotinate D-ribonucleoside + Phosphoric acid
L-Kynurenine + Oxoglutaric acid => 4-(2-Aminophenyl)-2,4-dioxobutanoic acid + L-Glutamic acid
L-3-Hydroxykynurenine + Oxoglutaric acid => 4-(2-Amino-3-hydroxyphenyl)-2,4-dioxobutanoic acid + L-Glutamic acid
Saccharopine + NAD + Water => L-Glutamic acid + (S)-2-amino-6-oxohexanoate + NADH + Hydrogen Ion
Cytidine + Water => Uridine + Ammonia
Deoxycytidine + Water => Deoxyuridine + Ammonia
Putrescine + Oxygen + Water => 4-Aminobutyraldehyde + Ammonia + Hydrogen peroxide
Tryptamine + Water + Oxygen => Indoleacetaldehyde + Ammonia + Hydrogen peroxide
Acetylcholine  + Water => Choline + Acetic acid
2-Amino-3-carboxymuconic acid semialdehyde => 2-Aminomuconic acid semialdehyde + Carbon dioxide
N-Acetylornithine + Water => Acetic acid + Ornithine
L-Arginine => Agmatine + Carbon dioxide
Vitamin A + NAD => Retinal + NADH + Hydrogen Ion
3,4-Dihydroxyphenylglycol + NAD => 3,4-Dihydroxymandelaldehyde + NADH + Hydrogen Ion
S-(Hydroxymethyl)glutathione + NAD => S-Formylglutathione + NADH + Hydrogen Ion
Adenosine triphosphate + Adenosine => Adenosine diphosphate + Adenosine monophosphate
Gentisic acid + Hydrogen peroxide => Gentisate aldehyde + Oxygen + Water
Methylmalonic acid + Hydrogen peroxide => (S)-Methylmalonic acid semialdehyde + Oxygen + Water
1-Methylnicotinamide + Oxygen + Water => N1-Methyl-4-pyridone-3-carboxamide + Hydrogen peroxide + Hydrogen Ion
β-D-Glucose + Adenosine diphosphate => β-D-Glucose 6-phosphate + Adenosine monophosphate
CDP-glycerol + Water => Cytidine monophosphate + Glycerol 3-phosphate
(R)-beta-Aminoisobutyric acid + Pyruvic acid => 2-Methyl-3-oxopropanoic acid + L-Alanine
Glycine + Oxoglutaric acid => Glyoxylic acid + L-Glutamic acid
L-Arabitol + NAD => L-Arabinose + NADH + Hydrogen Ion
Etiocholanolone + NAD => Etiocholanedione  + NADH + Hydrogen Ion
Retinal + NAD + Water => all-trans-Retinoic acid + NADH + Hydrogen Ion
9-cis-Retinal + NAD + Water => 9-cis-Retinoic acid + NADH + Hydrogen Ion
Phenylacetaldehyde + NAD + Water => Phenylacetic acid + NADH + Hydrogen Ion
4-Hydroxyphenylacetaldehyde + NAD + Water => p-Hydroxyphenylacetic acid + NADH + Hydrogen Ion
4-Aminobutyraldehyde + NAD + Water => γ-Aminobutyric acid + NADH + Hydrogen Ion
Indoleacetaldehyde + NAD + Water => Indoleacetic acid + NADH + Hydrogen Ion
2-Propyn-1-al + NAD + Water => Propynoic acid + NADH + Hydrogen Ion
(S)-Methylmalonic acid semialdehyde + NAD + Water => Methylmalonic acid + NADH + Hydrogen Ion
5-Hydroxyindoleacetaldehyde + NAD + Water => 5-Hydroxyindoleacetic acid + Hydrogen Ion + NADH
N4-Acetylaminobutanal + NAD + Water => 4-Acetamidobutanoic acid + NADH + Hydrogen Ion
Chloroacetaldehyde + NAD + Water => Chloroacetic acid + NADH + Hydrogen Ion
Perillyl aldehyde + Water + NAD => Perillic acid + NADH + Hydrogen Ion
Betaine aldehyde + NAD + Water => Trimethylammonioacetate + NADH
Betaine aldehyde + NAD + Water => Trimethylammonioacetate + NADH + 2 Hydrogen Ion
4-Aminobutyraldehyde + NAD + Water => γ-Aminobutyric acid + NADH
Allantoic acid + Water => (S)-Ureidoglycolic acid + Urea
Tyramine + Water + Oxygen => 4-Hydroxyphenylacetaldehyde + Ammonia + Hydrogen peroxide
Phenylethylamine + Oxygen + Water => Phenylacetaldehyde + Ammonia + Hydrogen peroxide
Methylamine + Oxygen + Water => Formaldehyde + Ammonia + Hydrogen peroxide
Cadaverine + Water + Oxygen => 5-Aminopentanal + Ammonia + Hydrogen peroxide
Serotonin + Water + Oxygen => 5-Hydroxyindoleacetaldehyde + Ammonia + Hydrogen peroxide
N-Acetylputrescine + Water + Oxygen => N4-Acetylaminobutanal + Ammonia + Hydrogen peroxide
5-Hydroxykynurenamine + Water + Oxygen => 4,6-Dihydroxyquinoline + Ammonia + Hydrogen peroxide + Water
Diadenosine tetraphosphate + Water => Adenosine triphosphate + Adenosine monophosphate
P1,P4-Bis(5'-xanthosyl) tetraphosphate + Water => Xanthosine 5-triphosphate + Xanthylic acid
S-Adenosylmethionine + N-Acetylserotonin => S-Adenosylhomocysteine + Melatonin
S-Adenosylmethionine + 5-Hydroxyindoleacetic acid => S-Adenosylhomocysteine + 5-Methoxyindoleacetate
5-phosphonooxy-L-lysine + Water => (S)-2-amino-6-oxohexanoate + Ammonia + Phosphoric acid
2-Oxo-4-methylthiobutanoic acid + L-Glutamic acid => L-Methionine + Oxoglutaric acid
Uridine diphosphategalactose + N-Acetyl-D-glucosamine => Uridine 5'-diphosphate + N-Acetyllactosamine
L-Leucine + Oxoglutaric acid => Ketoleucine + L-Glutamic acid
L-Valine + Oxoglutaric acid => α-Ketoisovaleric acid + L-Glutamic acid
B-Carotene + Oxygen => 2 Retinal
(R)-3-Hydroxybutyric acid + NAD => Acetoacetic acid + NADH + Hydrogen Ion
Adenosine 3',5'-diphosphate + Water => Adenosine monophosphate + Phosphoric acid
Ubiquinone-2 + Succinic acid <=> QH2 + Fumaric acid
Carbonic acid => Carbon dioxide + Water
Methanol + Hydrogen peroxide => Formaldehyde + 2 Water
L-Serine + Hydrogen sulfide => L-Cysteine + Water
4 Fe2+ + 4 Hydrogen Ion + Oxygen => 4 Fe3+ + 2 Water
Adenosine triphosphate + Choline => Adenosine diphosphate + Phosphorylcholine
Adenosine triphosphate + Ethanolamine => Adenosine diphosphate + O-Phosphoethanolamine
Phosphoadenosine phosphosulfate + Keratan => Adenosine 3',5'-diphosphate + Keratan
Adenosine triphosphate + Cytidine monophosphate => Adenosine diphosphate + CDP
Adenosine triphosphate + dCMP => Adenosine diphosphate + dCDP
S-Adenosylmethionine + Dopamine => S-Adenosylhomocysteine + 3-Methoxytyramine
2-Hydroxyestrone + S-Adenosylmethionine => 2-Methoxyestrone + S-Adenosylhomocysteine
2-Hydroxyestradiol + S-Adenosylmethionine => 2-Methoxyestradiol + S-Adenosylhomocysteine
S-Adenosylmethionine + 3,4-Dihydroxyphenylglycol => S-Adenosylhomocysteine + Vanylglycol
27-Deoxy-5b-cyprinol => 3a,7a,12a-Trihydroxy-5b-cholestan-26-al
L-Glutamic acid => γ-Aminobutyric acid + Carbon dioxide
L-Aspartic acid => β-Alanine + Carbon dioxide
Adenosine triphosphate + Deoxycytidine => Adenosine diphosphate + dCMP
7-Methylguanosine 5'-diphosphate + Water => 7-Methylguanosine 5'-phosphate + Phosphoric acid
dCMP + Water => dUMP + Ammonia
Uroporphyrinogen III => Coproporphyrinogen III + 4 Carbon dioxide
Uroporphyrinogen I => Coproporphyrinogen I + 4 Carbon dioxide
Dimethyl-L-arginine + Water => Dimethylamine + Citrulline
L-Tryptophan => Tryptamine + Carbon dioxide
L-Phenylalanine => Phenylethylamine + Carbon dioxide
L-Tyrosine => Tyramine + Carbon dioxide
 => Serotonin + Carbon dioxide
Adenosine triphosphate + Dihydroxyacetone => Adenosine diphosphate + Dihydroxyacetone phosphate
5-Dehydroavenasterol => Avenasterol
4a-Carbinolamine tetrahydrobiopterin + NADH + Hydrogen Ion => L-erythro-tetrahydrobiopterin + NAD
3 S-Adenosylmethionine + 2-(3-Carboxy-3-aminopropyl)-L-histidine  => 3 S-Adenosylhomocysteine + 2-(3-carboxy-3-(trimethylammonio)propyl)-L-histidine
Dihydrothymine + Water => Ureidoisobutyric acid
5-(Methylthio)-2,3-dioxopentyl phosphate + Water => 1,2-Dihydroxy-3-keto-5-methylthiopentene + Phosphoric acid
NAD + Water => Adenosine monophosphate + β-nicotinamide D-ribonucleotide
Phosphoadenosine phosphosulfate + Water => Adenosine 3',5'-diphosphate
Nicotinic acid adenine dinucleotide + Water => Adenosine monophosphate + nicotinate β-D-ribonucleotide
Adenosine triphosphate + 2 Water => Adenosine monophosphate + 2 Phosphoric acid
CDP + Water => Cytidine monophosphate + Phosphoric acid
Cytidine triphosphate + Water => CDP + Phosphoric acid
dTDP + Water => 5-Thymidylic acid + Phosphoric acid
Thymidine 5'-triphosphate + Water => dTDP + Phosphoric acid
(3S)-2,3-epoxy-2,3-dihydrosqualene => Lanosterol
4-Methylumbelliferyl acetate + Water => 4-Methylumbelliferone + Acetic acid
Cocaine + Water => Ecgonine methyl ester + Benzoic acid
S-Formylglutathione + Water => Glutathione + Formic acid
Adenosine triphosphate + Fructose 6-phosphate => Adenosine diphosphate + D-Fructose 2,6-bisphosphate
D-Fructose 2,6-bisphosphate + Water => β-D-Fructose 6-phosphate + Phosphoric acid